MNXR204563: reaction in the MetaNetX namespace

Reaction: N-acetyl-beta-neuraminate (MNXM1106047) + Lactosylceramide (d18:1/12:0) (MNXM1370435) + H(+) (MNXM1) = Ganglioside GM3 (d18:1/12:0) (MNXM1371873) + H2O (WATER)
Mass and charge balanced.
Compounds:
- N-acetyl-beta-neuraminate (MNXM1106047; chebi:58705), C11H18NO9, charge -1, SMILES CC(=O)N[C@H]1[C@H]([C@H](O)[C@H](O)CO)O[C@](O)(C(=O)[O-])C[C@@H]1O
- Lactosylceramide (d18:1/12:0) (MNXM1370435; chebi:89446), C42H79NO13, charge 0, SMILES CCCCCCCCCCCCC/C=C/[C@@H](O)[C@H](CO[C@@H]1O[C@H](CO)[C@@H](O[C@@H]2O[C@H](CO)[C@H](O)[C@H](O)[C@H]2O)[C@H](O)C1O)NC(=O)CCCCCCCCCCC
- H(+) (MNXM1; mnx:PROTON), H, charge 1, SMILES [H+]
- Ganglioside GM3 (d18:1/12:0) (MNXM1371873; hmdb:HMDB0004842), C53H96N2O21, charge 0, SMILES CCCCCCCCCCCCC/C=C/[C@@H](O)[C@H](CO[C@@H]1O[C@H](CO)[C@@H](O[C@@H]2O[C@H](CO)[C@H](O)[C@H](O[C@]3(C(=O)O)C[C@H](O)[C@@H](NC(C)=O)C([C@H](O)[C@H](O)CO)O3)[C@H]2O)[C@H](O)C1O)NC(=O)CCCCCCCCCCC
- H2O (WATER; mnx:WATER), H2O, charge 0, SMILES [H]O[H]

The same reaction in each source database:
- VMH DGALGCH: N-acetylneuraminate + beta-D-Galactosyl-1,4-beta-D-glucosylceramide => Water + alpha-N-acetylneuraminosyl-(2->3)-beta-D-galactosyl-(1->4)-beta-D-glucosylceramide(1-)
